MicroRNAs (miRNAs) and autophagy (adapted with permission from Ventham et al, Gastroenterology)
MicroRNAs: new players in IBD. R Kalla, et al. Gut. 2015 Mar;64(3):504-513. PMC4345829, F5

MicroRNAs (miRNAs) and autophagy (adapted with permission from Ventham et al, Gastroenterology). This diagram summarises the influence of miRNAs within different components of autophagy. Altered sequence in the immunity related GTPase family M protein (IRGM) gene results in an impaired binding site for miR-196. The consequent reduction in miR-196 activity results in IRGM upregulation and causes ineffective bacterial clearance of adherent invasive Escherichia coli (AIEC) in the intestinal cells of patients with Crohn's disease. ATG16L1 has also been shown to be a target of a host of miRNAs. miR-106B and miR-93 repress ATG16L1 mRNA translation, thereby disrupting the autophagy pathway and bacterial clearance of AIEC. miR-30C and miR-130A have also been shown to directly target ATG16L1 and ATG5. Similarly, miR-142-3p has also been shown to negatively regulate ATG16L1 and autophagy. Finally, NOD2 has been shown to induce the expression of miR-29 to limit IL-23 release, indirectly influencing the Th17 pathway in human dendritic cell lines. Polymorphisms in NOD2 impair the ability to express miR-29 resulting in exaggerated IL-23 induced inflammation. Recently, a set of miRNAs that directly target NOD2 expression, miR-192, miR-495, miR-512 and miR-671 have also been described albeit in a different cell line (colonic epithelial HCT116 cells).

Candidate Homo sapiens genes, from OCR of the figure and alias matching: IRGM, MIR106B, ATG16L1, NOD2, MIR93, MIR9-3, TLR4
Candidate Mus musculus genes, from OCR of the figure and alias matching: Mir106b, Atg16l1, Nod2, Mir93, Mir9-3, Tlr4
